A compound

## Properties
Formula: C11H6O4
Exact mass: 202.0266
Mol weight: 202.16

## Reactions
1,4-Dihydroxy-2-naphthoate <=> this compound (R12254)
Phytyl diphosphate + this compound <=> 2-Phytyl-1,4-naphthoquinone + Diphosphate + CO2 (R12255, EC 2.5.1.130)

## Pathways
Ubiquinone and other terpenoid-quinone biosynthesis (map00130)
Metabolic pathways (map01100)
Biosynthesis of secondary metabolites (map01110)
Biosynthesis of cofactors (map01240)

## Modules
Phylloquinone biosynthesis, chorismate (+ phytyl-PP) => phylloquinol (M00932)

Name of this compound: 2-Carboxy-1,4-naphthoquinone
KEGG compound C22039
Also called: 1,4-Dioxo-2-naphthoic acid

## Cross-references
PubChem: 384585099
